VCPKMT: pathway-derived functional interactions
Reactome functional interaction network. Organism: Homo sapiens.

VCPKMT acts on [catalysis] VCP.